A pathway curated in 2 organisms.

Sub-pathway: glycolate from 1,2-dichloroethane
Step 1 of 4:
- Haloalkane dehalogenase (EC 3.8.1.5), 2 proteins: 1-haloalkane + H2O = a halide anion + a primary alcohol + H(+); 1,2-dichloroethane + H2O = 2-chloroethanol + chloride + H(+)

Pathway: 1,2-dichloroethane degradation (xenobiotic degradation).
